glutamate--putrescine ligase
Rhea reaction RHEA:13633

Enzyme classification: EC 6.3.1.11, glutamate--putrescine ligase
Equation: putrescine + L-glutamate + ATP = gamma-L-glutamylputrescine + ADP + phosphate + H(+)
Participants:
- putrescine [1,4-butanediammonium]: CHEBI:326268; formula C4H14N2, charge 2; SMILES [NH3+]CCCC[NH3+]
- L-glutamate [L-glutamate(1−)]: CHEBI:29985; formula C5H8NO4, charge -1; SMILES [NH3+][C@@H](CCC(=O)[O-])C(=O)[O-]
- ATP [ATP(4−)]: CHEBI:30616; formula C10H12N5O13P3, charge -4; SMILES Nc1ncnc2c1ncn2[C@@H]1O[C@H](COP(=O)([O-])OP(=O)([O-])OP(=O)([O-])[O-])[C@@H](O)[C@H]1O
- gamma-L-glutamylputrescine [γ-L-glutamylputrescinium(1+)]: CHEBI:58731; formula C9H20N3O3, charge 1; SMILES [NH3+]CCCCNC(=O)CC[C@H]([NH3+])C(=O)[O-]
- ADP [ADP(3−)]: CHEBI:456216; formula C10H12N5O10P2, charge -3; SMILES Nc1ncnc2c1ncn2[C@@H]1O[C@H](COP(=O)([O-])OP(=O)([O-])[O-])[C@@H](O)[C@H]1O
- phosphate [hydrogenphosphate]: CHEBI:43474; formula HO4P, charge -2; SMILES O=P([O-])([O-])O
- H(+) [hydron]: CHEBI:15378; formula H, charge 1; SMILES [H+]
Reaction SMILES (left to right): [NH3+]CCCC[NH3+].[NH3+][C@@H](CCC(=O)[O-])C(=O)[O-].NC1=NC=NC2=C1N=CN2[C@@H]1O[C@H](COP(=O)([O-])OP(=O)([O-])OP(=O)([O-])[O-])[C@@H](O)[C@H]1O>>[NH3+]CCCCNC(=O)CC[C@H]([NH3+])C(=O)[O-].NC1=NC=NC2=C1N=CN2[C@@H]1O[C@H](COP(=O)([O-])OP(=O)([O-])[O-])[C@@H](O)[C@H]1O.O=P([O-])([O-])O.[H+]
Status: approved, chemically balanced.
Gene Ontology function: GO:0034024 glutamate-putrescine ligase activity
Cross-references: EcoCyc RXN0-3901; MetaCyc RXN0-3901; KEGG R07414

Enzymes curated in Swiss-Prot (4 proteins, 3 organisms):
- Escherichia coli (strain K12): puuA, Gamma-glutamylputrescine synthetase PuuA (P78061; physiological direction left-to-right; experimental; PMID:18495664)
- Haloferax mediterranei (strain ATCC 33500 / DSM 1411 / JCM 8866 / NBRC 14739 / NCIMB 2177 / R-4) (Halobacterium mediterranei): glnA2, Gamma-glutamylputrescine synthetase (I3R584; physiological direction left-to-right; experimental; PMID:34439822)
- Streptomyces coelicolor (strain ATCC BAA-471 / A3(2) / M145): glnA3, Gamma-glutamylpolyamine synthetase GlnA3 (Q9KZC7; physiological direction left-to-right; experimental; PMID:28487688, PMID:35409114); glnA2, Gamma-glutamylpolyamine synthetase GlnA2 (Q9RDS6; physiological direction left-to-right; experimental; PMID:35409114)

Literature: PMID:18495664, PMID:35409114, PMID:15590624
